Possible Homo sapiens genes, matched automatically to the figure's text: SMO, SHH, GLI2, GLI3, GLI1, SUFU
Possible Mus musculus genes, matched automatically to the figure's text: Smo, Shh, Gli2, Gli3, Gli1, Sufu

Caption: The Hedgehog pathway. The interaction of hedgehog ligands with their membrane receptor Patched controls the activation state of Gli family transcription factors. Abbreviations: Shh, Sonic hedgehog; PTCH, Patched, the receptor for hedgehog ligands; Smo, Smoothened, an intermediate protein in the pathway; Gli1–3, glioma-associated oncogene homolog, transcriptional regulators; SUFU, Suppressor of fused, a negative regulator of the pathway; MT, microtubules.
Paper: Addressing cancer signal transduction pathways with antisense and siRNA oligonucleotides. Rudolph L Juliano. NAR Cancer. 2020 Sep;2(3):zcaa025. PMC7520847, F4
Pathway figure: Hedgehog pathway
